Left side:
- O-phospho-L-seryl-[protein]: GENERIC:11604; reactive part O-phospho-L-serine residue (CHEBI:83421)
- alpha-D-glucose 1-phosphate [α-D-glucose 1-phosphate(2−)]: CHEBI:58601; formula C6H11O9P, charge -2; SMILES O=P([O-])([O-])O[C@H]1O[C@H](CO)[C@@H](O)[C@H](O)[C@H]1O
Right side:
- alpha-D-glucose 1,6-bisphosphate [α-D-glucose 1,6-bisphosphate(4−)]: CHEBI:58392; formula C6H10O12P2, charge -4; SMILES O=P([O-])([O-])OC[C@H]1O[C@H](OP(=O)([O-])[O-])[C@H](O)[C@@H](O)[C@@H]1O
- L-seryl-[protein]: GENERIC:9863; reactive part L-serine residue (CHEBI:29999)
Reaction SMILES (left to right): *N[C@@H](COP(=O)([O-])[O-])C(*)=O.O=P([O-])([O-])O[C@H]1O[C@H](CO)[C@@H](O)[C@H](O)[C@H]1O>>O=P([O-])([O-])OC[C@H]1O[C@H](OP(=O)([O-])[O-])[C@H](O)[C@@H](O)[C@@H]1O.*N[C@@H](CO)C(*)=O
Status: approved, chemically balanced.

Enzymes curated in Swiss-Prot (31 proteins, 23 organisms):
- Drosophila melanogaster (Fruit fly): Pgm1, Phosphoglucomutase 1 (Q9VUY9; experimental; PMID:44190)
- Homo sapiens (Human): PGM1, Phosphoglucomutase-1 (P36871; experimental; PMID:25288802, PMID:15378030); PGM2, Phosphopentomutase (Q96G03; experimental; PMID:17804405)
- Arabidopsis thaliana (Mouse-ear cress): At1g23190, Probable phosphoglucomutase, cytoplasmic 1 (O49299; by similarity); PGMP, Phosphoglucomutase, chloroplastic (Q9SCY0; curator inference; PMID:10759515); At1g70730, Probable phosphoglucomutase, cytoplasmic 2 (Q9SGC1; by similarity)
- Aspergillus fumigatus (strain ATCC MYA-4609 / CBS 101355 / FGSC A1100 / Af293) (Neosartorya fumigata): pgmA, Phosphoglucomutase (Q4WY53; by similarity)
- Aspergillus nidulans (strain FGSC A4 / ATCC 38163 / CBS 112.46 / NRRL 194 / M139) (Emericella nidulans): pgmB, Phosphoglucomutase (Q9P931; by similarity)
- Aspergillus oryzae (strain ATCC 42149 / RIB 40) (Yellow koji mold): pgmA, Phosphoglucomutase (P57749; by similarity)
- Bos taurus (Bovine): PGM1, Phosphoglucomutase-1 (Q08DP0; by similarity)
- Brassica napus (Rape): PGMP, Phosphoglucomutase, chloroplastic (Q9SMM0; by similarity)
- Bromus inermis (Smooth brome grass) (Bromopsis inermis): PGM1, Phosphoglucomutase, cytoplasmic (Q9SNX2; by similarity)
- Dictyostelium discoideum (Social amoeba): pgmB, Probable phosphoglucomutase-2 (Q54UQ2; by similarity)
- Macaca fascicularis (Crab-eating macaque) (Cynomolgus monkey): PGM1, Phosphoglucomutase-1 (Q4R5E4; by similarity)
- Marchantia polymorpha (Common liverwort) (Marchantia aquatica): PGM1, Phosphoglucomutase 1, chloroplastic (A0A2R6W0K6; by similarity)
- Mesembryanthemum crystallinum (Common ice plant) (Cryophytum crystallinum): PGM1, Phosphoglucomutase, cytoplasmic (P93262; by similarity)
- Mus musculus (Mouse): Pgm2, Phosphopentomutase (Q7TSV4; by similarity); Pgm1, Phosphoglucomutase-1 (Q9D0F9; by similarity)
- Oryctolagus cuniculus (Rabbit): PGM1, Phosphoglucomutase-1 (P00949; curator inference; PMID:1328221)
- Pisum sativum (Garden pea) (Lathyrus oleraceus): PGMP, Phosphoglucomutase, chloroplastic (Q9SM59; by similarity); PGM1, Phosphoglucomutase, cytoplasmic (Q9SM60; by similarity)
- Pongo abelii (Sumatran orangutan) (Pongo pygmaeus abelii): PGM2, Phosphopentomutase (Q5RFI8; by similarity)
- Populus tremula (European aspen): PGM1, Phosphoglucomutase, cytoplasmic (Q9ZSQ4; by similarity)
- Rattus norvegicus (Rat): Pgm1, Phosphoglucomutase-1 (P38652; curator inference; PMID:8224913)
- Saccharomyces cerevisiae (strain ATCC 204508 / S288c) (Baker's yeast): PGM1, Phosphoglucomutase 1 (P33401; curator inference; PMID:23103740); PGM2, Phosphoglucomutase 2 (P37012; curator inference; PMID:1100398, PMID:23103740, PMID:4992300)
- Schizosaccharomyces pombe (strain 972 / ATCC 24843) (Fission yeast): SPBC32F12.10, Phosphoglucomutase (O74374; by similarity)
- Solanum tuberosum (Potato): PGM1, Phosphoglucomutase, cytoplasmic (Q9M4G4; by similarity); PGMP, Phosphoglucomutase, chloroplastic (Q9M4G5; by similarity)
- Zea mays (Maize): Phosphoglucomutase, cytoplasmic 1 (P93804; curator inference; PMID:9662542); Phosphoglucomutase, cytoplasmic 2 (P93805; by similarity)

Literature: PMID:21246636, PMID:15238632

These participants make up RHEA:68748: O-phospho-L-seryl-[protein] + alpha-D-glucose 1-phosphate = alpha-D-glucose 1,6-bisphosphate + L-seryl-[protein]
Cross-references: EcoCyc RXN-16997; MetaCyc RXN-16997
Comment: RHEA:68748 part of RHEA:23536
